Equation: (-)-cyclopeptine + 2-oxoglutarate + O2 = (Z)-dehydrocyclopeptine + succinate + CO2 + H2O
Participants:
- (-)-cyclopeptine [(S)-cyclopeptine]: CHEBI:71333; formula C17H16N2O2, charge 0; SMILES CN1C(=O)c2ccccc2NC(=O)[C@@H]1Cc1ccccc1
- 2-oxoglutarate [2-oxoglutarate(2−)]: CHEBI:16810; formula C5H4O5, charge -2; SMILES O=C([O-])CCC(=O)C(=O)[O-]
- O2 [dioxygen]: CHEBI:15379; formula O2, charge 0; SMILES O=O
- (Z)-dehydrocyclopeptine: CHEBI:71330; formula C17H14N2O2, charge 0; SMILES CN1C(=O)c2ccccc2NC(=O)/C1=C/c1ccccc1
- succinate [succinate(2−)]: CHEBI:30031; formula C4H4O4, charge -2; SMILES O=C([O-])CCC(=O)[O-]
- CO2 [carbon dioxide]: CHEBI:16526; formula CO2, charge 0; SMILES O=C=O
- H2O [water]: CHEBI:15377; formula H2O, charge 0; SMILES O
Reaction SMILES (left to right): CN1C(=O)C2=C(C=CC=C2)NC(=O)[C@@H]1CC1=CC=CC=C1.O=C([O-])CCC(=O)C(=O)[O-].O=O>>CN1C(=O)C2=C(C=CC=C2)NC(=O)/C1=C/C1=CC=CC=C1.O=C([O-])CCC(=O)[O-].O=C=O.[H]O[H]
Status: approved, chemically balanced.

Enzymes curated in Swiss-Prot (2 proteins, 2 organisms):
- Aspergillus nidulans (strain FGSC A4 / ATCC 38163 / CBS 112.46 / NRRL 194 / M139) (Emericella nidulans): asqJ (Q5AR53; physiological direction left-to-right; experimental; PMID:25251934)
- Penicillium thymicola: penM (A0A1B2CTC6; physiological direction left-to-right; by similarity)

Literature: PMID:35721870, PMID:25251934, PMID:27442345, PMID:32131594, PMID:26553478, PMID:28726913, PMID:29876666, PMID:29563492, PMID:29314482

Enzyme classification: EC 1.14.11.81, (-)-cyclopenine synthase
Cross-references: MetaCyc RXN-16976; KEGG R13110
Rhea entry RHEA:74479.
